Pathway figure: Schema of the PI3K pathway
Paper: Phosphatidylinositol-3-Kinase as a Therapeutic Target in Melanoma. Saadia A. Aziz, et al. Clin Cancer Res. ;15(9):3029-3036. PMC4431617, Fig. 1
Text mining of the figure suggests these Homo sapiens genes: PTEN, PDK1, TSC2, MTOR, CCND1

Caption: Schema of the PI3K pathway. Growth factor receptors, integrins, activated Ras, or PTEN loss stimulate the PI3K/Akt/mTOR pathway. The products of PI3K activate Akt, which in turn controls key cellular processes by phosphorylating mediators of apoptosis, transcription, cell cycle progression, and translation. Arrows, activating phosphorylation; perpendicular lines, inhibitory phosphorylation.
